Organism: Homo sapiens

## Subunits
CREB-binding protein (CREBBP, UniProt Q92793), EC 2.3.1.48. Acetylates histones, giving a specific tag for transcriptional activation. Also acetylates non-histone proteins, like NCOA3 and FOXO1. Binds specifically to phosphorylated CREB and enhances its transcriptional activity toward cAMP-responsive genes. Acts as a coactivator of ALX1 in the presence of EP300.
Transcription factor HES-1 (HES1, UniProt Q14469). Transcriptional repressor of genes that require a bHLH protein for their transcription. May act as a negative regulator of myogenesis by inhibiting the functions of MYOD1 and ASH1. Binds DNA on N-box motifs: 5'-CACNAG-3' with high affinity and on E-box motifs: 5'-CANNTG-3' with low affinity (By similarity). May play a role in a functional FA core complex response to DNA cross-link damage, being required for the stability and nuclear localization of FA core complex proteins, as well as for FANCD2 monoubiquitination in response to DNA damage.
Histone H4 (HIST1H4A, UniProt P62805). Core component of nucleosome. Nucleosomes wrap and compact DNA into chromatin, limiting DNA accessibility to the cellular machineries which require DNA as a template. Histones thereby play a central role in transcription regulation, DNA repair, DNA replication and chromosomal stability. DNA accessibility is regulated via a complex set of post-translational modifications of histones, also called histone code, and nucleosome remodeling.
Non-POU domain-containing octamer-binding protein (NONO, UniProt Q15233). DNA- and RNA binding protein, involved in several nuclear processes. Binds the conventional octamer sequence in double stranded DNA. Also binds single-stranded DNA and RNA at a site independent of the duplex site. Involved in pre-mRNA splicing, probably as an heterodimer with SFPQ. Interacts with U5 snRNA, probably by binding to a purine-rich sequence located on the 3' side of U5 snRNA stem 1b. The SFPQ-NONO heteromer associated with MATR3 may play a role in nuclear retention of defective RNAs. The SFPQ-NONO heteromer may be involved in DNA unwinding by modulating the function of topoisomerase I/TOP1. The SFPQ-NONO heteromer may be involved in DNA nonhomologous end joining (NHEJ) required for double-strand break repair and V(D)J recombination and may stabilize paired DNA ends. In vitro, the complex strongly stimulates DNA end joining, binds directly to the DNA substrates and cooperates with the Ku70/G22P1-Ku80/XRCC5 (Ku) dimer to establish a functional preligation complex. Nono is involved in transcriptional regulation. The SFPQ-NONO-NR5A1 complex binds to the CYP17 promoter and regulates basal and cAMP-dependent transcriptional avtivity. NONO binds to an enhancer element in long terminal repeats of endogenous intracisternal A particles (IAPs) and activates transcription
Poly [ADP-ribose] polymerase 1 (PARP1, UniProt P09874), EC 2.4.2.30. Involved in the base excision repair (BER) pathway, by catalyzing the poly(ADP-ribosyl)ation of a limited number of acceptor proteins involved in chromatin architecture and in DNA metabolism. This modification follows DNA damages and appears as an obligatory step in a detection/signaling pathway leading to the reparation of DNA strand breaks. Mediates the poly(ADP-ribosyl)ation of APLF and CHFR. Positively regulates the transcription of MTUS1 and negatively regulates the transcription of MTUS2/TIP150. With EEF1A1 and TXK, forms a complex that acts as a T-helper 1 (Th1) cell-specific transcription factor and binds the promoter of IFN-gamma to directly regulate its transcription, and is thus involved importantly in Th1 cytokine production.
Histone acetyltransferase KAT2B (KAT2B, UniProt Q92831), EC 2.3.1.48. Functions as a histone acetyltransferase (HAT) to promote transcriptional activation. Has significant histone acetyltransferase activity with core histones (H3 and H4), and also with nucleosome core particles. Inhibits cell-cycle progression and counteracts the mitogenic activity of the adenoviral oncoprotein E1A. In case of HIV-1 infection, it is recruited by the viral protein Tat. Regulates Tat's transactivating activity and may help inducing chromatin remodeling of proviral genes.
DNA-directed RNA polymerase II subunit RPB1 (POLR2A, UniProt P24928), EC 2.7.7.6; 2.7.7.48. DNA-dependent RNA polymerase catalyzes the transcription of DNA into RNA using the four ribonucleoside triphosphates as substrates. Largest and catalytic component of RNA polymerase II which synthesizes mRNA precursors and many functional non-coding RNAs. Forms the polymerase active center together with the second largest subunit. Pol II is the central component of the basal RNA polymerase II transcription machinery. It is composed of mobile elements that move relative to each other. RPB1 is part of the core element with the central large cleft, the clamp element that moves to open and close the cleft and the jaws that are thought to grab the incoming DNA template. At the start of transcription, a single stranded DNA template strand of the promoter is positioned within the central active site cleft of Pol II. A bridging helix emanates from RPB1 and crosses the cleft near the catalytic site and is thought to promote translocation of Pol II by acting as a ratchet that moves the RNA-DNA hybrid through the active site by switching from straight to bent conformations at each step of nucleotide addition. During transcription elongation, Pol II moves on the template as the transcript elongates. Elongation is influenced by the phosphorylation status of the C-terminal domain (CTD) of Pol II largest subunit (RPB1), which serves as a platform for assembly of factors that regulate transcription initiation, elongation, termination and mRNA processing. Acts as a RNA-dependent RNA polymerase when associated with small delta antigen of Hepatitis delta virus, acting both as a replicate and transcriptase for the viral RNA circular genome.
Proto-oncogene tyrosine-protein kinase Src (SRC, UniProt P12931), EC 2.7.10.2. ATP + a [protein]-L-tyrosine = ADP + a [protein]-L-tyrosine phosphate
Histone H3.1 (HIST1H3A, UniProt P68431). Core component of nucleosome. Nucleosomes wrap and compact DNA into chromatin, limiting DNA accessibility to the cellular machineries which require DNA as a template. Histones thereby play a central role in transcription regulation, DNA repair, DNA replication and chromosomal stability. DNA accessibility is regulated via a complex set of post-translational modifications of histones, also called histone code, and nucleosome remodeling.

Enzyme or complex: MASH1 promoter-coactivator complex